Principal oxidative modifications of cysteinyl residues and their reduction pathways
Cysteine–based redox regulation and signaling in plants. Jérémy Couturier, et al. Front Plant Sci. 2013;4:105. PMC3638127, F1

Principal oxidative modifications of cysteinyl residues and their reduction pathways. Reactive cysteine residues mostly exist in thiolate forms at physiological pH and can form a sulfenic acid (SOH) by reacting with H2O2. This sulfenic acid is an intermediate for most other redox PTMs forming (i) intra- or intermolecular disulfide bonds, (ii) glutathione adducts in the presence of GSH, (iii) sulfenyl-amides, (iv) persulfides upon reaction with hydrogen sulfide, (v) thiosulfinates by reacting with another sulfenic acid, and (vi) sulfinic (SO2H) and sulfonic (SO3H) acids by further reacting with H2O2. Another possible glutathionylation pathway could rely on the reaction between a thiolate and nitrosoglutathione (GSNO). Interestingly, the latter compound will also promote S-nitrosylation reactions similarly, to some other derived forms of NO not represented here (see the text). Most of these redox PTMs are reversible and the enzymatic reduction of these different oxidation forms is essentially achieved by glutaredoxins (mainly glutathionylated proteins but also some disulfides) and thioredoxins (disulfides and possibly persulfides, nitrosothiols and some glutathionylated proteins). In addition to specifically reducing sulfinic acids formed on peroxiredoxins, sulfiredoxin (Srx) may also catalyze Prx deglutathionylation (; ). It is not yet demonstrated that plant Trxs have a denitrosylase activity. The reduction pathway of thiosulfinates, sulfenyl-amides is unclear but glutathione and subsequently Grxs might be involved.
